# STX12, syntaxin 12 (Homo sapiens)

Lipid-related gene in the LIPID MAPS Proteome Database (LMP006695). Gene ID 23673. UniProt Q86Y82.

Synonyms: STX13; STX14
Alternate names: syntaxin-12
Map Location: 1p35.3
Function: SNARE that acts to regulate protein transport between late endosomes and the trans-Golgi network. The SNARE complex containing STX6, STX12, VAMP4 and VTI1A mediates vesicle fusion (in vitro) (By similarity).
Similarity: Belongs to the syntaxin family.
Similarity: Contains 1 t-SNARE coiled-coil homology domain.
Subcellular Location: Endosome membrane ; Single-pass type IV membrane protein . Golgi apparatus membrane {ECO
Subunit: Interacts with NAPA and SNAP23. Identified in a complex containing STX6, STX12, VAMP4 and VTI1A (By similarity). Associates with the BLOC-1 complex. Interacts with BLOC1S6.
KEGG pathways: Phagosome
GO function: SNAP receptor activity (IBA); SNARE binding (IBA)
GO process: cholesterol efflux (IDA); intracellular protein transport (IBA); protein stabilization (IDA); synaptic vesicle exocytosis (IBA)
GO component: endosome (IEA); extracellular vesicular exosome (IDA); Golgi apparatus (IEA); integral component of membrane (IEA); membrane raft (IDA); phagocytic vesicle (IDA); SNARE complex (IDA)
Domains: Syntaxin, N-terminal domain; Syntaxin/epimorphin, conserved site; Target SNARE coiled-coil domain; t-SNARE